# GRM1
Type: protein
Organism: Homo sapiens
Identifier: Q13255
Protein name: Metabotropic glutamate receptor 1

Curated causal relations that act on it:
glutamic acid (small molecule) up-regulates the activity of GRM1 by chemical activation.
  Evidence (PMID 25042998; Homo sapiens): Metabotropic glutamate receptors are class C G-protein-coupled receptors which respond to the neurotransmitter glutamate

PRKCA (Protein kinase C alpha type) down-regulates the activity of GRM1 by phosphorylation at Thr695 (GSKKKICtRKPRFMS).
  Evidence (PMID 10823959; Homo sapiens): Furthermore, we demonstrate that the selectivity of PKC action on receptor signaling rests on phosphorylation of a threonine residue located in the G protein-interacting domain of the receptor. Modification at Thr(695) selectively disrupts mGluR1alpha-G(q/11) interaction without affecting signaling through G(s).